Slc22a5 (MGI:MGI:1329012)
Organism: Mus musculus
Type: Gene Ontology causal activity model

Annotated activities:
- Slc22a5 has carnitine transmembrane transporter activity [PMID 9916797]
- Slc22a5 has carnitine transmembrane transporter activity; occurs in fibroblast [PMID 9634010]
- Slc22a5 has carnitine transmembrane transporter activity; occurs in hepatocyte; occurs in liver [PMID 10498652]
- Slc22a5 acts causally upstream of or within adult heart development (results in development of heart ventricle) [PMID 9140816]
- Slc22a5 acts causally upstream of or within mitochondrion organization (occurs in cell of skeletal muscle; occurs in skeletal musculature) [PMID 7773507]
- Slc22a5 acts causally upstream of or within carnitine metabolic process (occurs in heart) [PMID 8325377]
- Slc22a5 acts causally upstream of or within carnitine transport (occurs in liver; occurs in hepatocyte) [PMID 10498652]
- Slc22a5 acts causally upstream of or within mitochondrion organization (occurs in heart; occurs in cardiac muscle cell) [PMID 7773507]
- Slc22a5 acts causally upstream of or within quaternary ammonium group transport [PMID 11010964]
- Slc22a5 acts causally upstream of or within reproductive structure development (results in development of epididymis) [PMID 10100867]
- Slc22a5 acts causally upstream of or within locomotory behavior [PMID 17027329]
- Slc22a5 acts causally upstream of or within carnitine metabolic process [PMID 17027329]
- Slc22a5 acts causally upstream of or within carnitine metabolic process (occurs in serum) [PMID 1996978]
- Slc22a5 acts causally upstream of or within carnitine transport (occurs in fibroblast) [PMID 8670273]
- Slc22a5 acts causally upstream of or within carnitine transport (occurs in metanephros) [PMID 8155735]
- Slc22a5 acts causally upstream of or within carnitine transport [PMID 11010964]
- Slc22a5 acts causally upstream of or within carnitine metabolic process (occurs in placenta) [PMID 15240869]
- Slc22a5 acts causally upstream of or within carnitine metabolic process (occurs in liver) [PMID 1996978]
- Slc22a5 acts causally upstream of or within carnitine metabolic process (occurs in skeletal musculature) [PMID 1996978]
- Slc22a5 has quaternary ammonium group transmembrane transporter activity [PMID 11010964]
Other statements:
- Slc22a5 (located in membrane) [PMID 11010964]